# SVEP1
Organism: Homo sapiens
Identifier: Q4LDE5
Protein name: Sushi, von Willebrand factor type A, EGF and pentraxin domain-containing protein 1

Regulation collected from pathway and interaction resources:
- AR (Androgen receptor) regulates transcription of SVEP1 [HTRIdb; PMID 20610535]

Intercellular roles and location: ecm, extracellular, intracellular, ligand, secreted